MNXR96663: Methanethiol diffusion

Reaction: methanethiol [side 1] = methanethiol [side 2]
Mass and charge balanced. Transport between compartments.
Compounds:
- methanethiol (MNXM652; chebi:16007), CH4S, charge 0, SMILES [H]SC([H])([H])[H]

The same reaction in each source database:
- BiGG CH4St (Methanethiol diffusion): Methanethiol CH4S [cytosol] = Methanethiol CH4S [extracellular]
- BiGG EX_ch4s_e (EX ch4s LPAREN e RPAREN): Methanethiol CH4S [model boundary] = Methanethiol CH4S [extracellular]
- ModelSEED rxn10470 (Methanethiol Transport; CH4St): MTTL [outside] = MTTL [inside]
- ModelSEED rxn32480 (Methanethiol Transport; TR_met637_c_p): MTTL [inside] = MTTL [outside]
- VMH CH4St: Methanethiol [cytosol] => Methanethiol [extracellular]
- VMH CH4Ste: Methanethiol [cytosol] => Methanethiol [extracellular]
- VMH CH4Stex: Methanethiol [extracellular] => Methanethiol [periplasm]
- VMH CH4Stpp: Methanethiol [cytosol] => Methanethiol [periplasm]
